MNXR206120: reaction in the MetaNetX namespace

Reaction: N-desmethyl-rosuvastatin [side 1] = N-desmethyl-rosuvastatin [side 2]
Mass and charge balanced. Transport between compartments.

The same reaction in each source database:
- VMH NDERSVitr: N-desmethyl-rosuvastatin [cytosol] => N-desmethyl-rosuvastatin [endoplasmic reticulum]
